Biomass and maintenance functions in Escherichia coli str. K-12 substr. MG1655
Subsystem of iAF1260b, a genome-scale metabolic model of Escherichia coli str. K-12 substr. MG1655. It holds 3 reactions and 2 genes.
The model file names no subsystems; reactions are grouped by the subsystem or pathway that their identifiers have in BiGG, VMH, KEGG or MetaCyc, so a group may be only a fragment of its pathway.

1. ATP maintenance requirement, EC 3.6.1.5, 3.6.3.34, 3.6.3.20, 3.6.3.53, 3.6.3.8, 3.6.3.32, 3.6.4.12, 3.6.3.48, 3.6.3.40, 3.6.3.9, 3.6.3.23, 3.6.3.22, 3.6.3.54, 3.6.3.1, 3.6.1.8, 3.6.3.29, 3.6.3.17, 3.6.3.50, 3.6.3.39, 3.6.3.19, 3.6.3.4, 3.6.3.35, 3.6.3.16, 3.6.4.4, 3.6.3.37, 3.6.4.8, 3.6.3.31, 3.6.3.6, 3.6.4.5, 3.6.3.52, 3.6.3.2, 3.6.3.14, 3.6.3.51, 3.6.3.25, 3.6.3.38, 3.6.3.33, 3.6.3.43, 3.6.4.10, 3.6.4.13, 3.6.3.3, 3.6.3.10, 3.6.3.24, 3.6.3.44, 3.6.3.15, 3.6.3.5, 3.6.1.3, 3.6.1.15, 3.6.4.2, 3.6.4.3, 3.6.3.42, 3.6.3.11, 3.6.3.28, 3.6.3.30, 3.6.4.1, 3.6.4.11, 3.6.3.47, 3.6.4.6, 3.6.3.36, 3.6.3.21, 3.6.3.12, 3.6.3.18, 3.6.3.26, 3.6.3.27, 3.6.3.7, 3.6.4.9, 3.6.4.7, 3.6.3.46, 3.6.3.41, 3.6.3.49
   ATP + H2O → ADP + H+ + Phosphate  (cytosol)

2. E. coli biomass objective function (iAF1260) - core - with 59.81 GAM estimate
   0.000223 10-Formyltetrahydrofolate [cytosol] + 0.000223 2-Octaprenyl-6-hydroxyphenol [cytosol] + 0.5137 L-Alanine [cytosol] + 0.000223 S-Adenosyl-L-methionine [cytosol] + 0.2958 L-Arginine [cytosol] + 0.2411 L-Asparagine [cytosol] + 0.2411 L-Aspartate [cytosol] + 59.984 ATP [cytosol] + 0.004737 Calcium [cytosol] + 0.004737 Chloride [cytosol] + 0.000576 CoA [cytosol] + 0.003158 Co2+ [cytosol] + 0.1335 CTP [cytosol] + 0.003158 Copper [cytosol] + 0.09158 L-Cysteine [cytosol] + 0.02617 DATP [cytosol] + 0.02702 DCTP [cytosol] + 0.02702 DGTP [cytosol] + 0.02617 DTTP [cytosol] + 0.000223 FAD [cytosol] + 0.007106 Fe2+ [cytosol] + 0.007106 Iron (Fe3+) [cytosol] + 0.2632 L-Glutamine [cytosol] + 0.2632 L-Glutamate [cytosol] + 0.6126 Glycine [cytosol] + 0.2151 GTP [cytosol] + 54.462 H2O [cytosol] + 0.09474 L-Histidine [cytosol] + 0.2905 L-Isoleucine [cytosol] + 0.1776 Potassium [cytosol] + 0.01945 KDO(2)-lipid IV(A) [extracellular space] + 0.4505 L-Leucine [cytosol] + 0.3432 L-Lysine [cytosol] + 0.1537 L-Methionine [cytosol] + 0.007895 Magnesium [cytosol] + 0.000223 5,10-Methylenetetrahydrofolate [cytosol] + 0.003158 Manganese [cytosol] + 0.003158 Molybdate [cytosol] + 0.01389 Two disacharide linked murein units, pentapeptide crosslinked tetrapeptide (A2pm->D-ala) (middle of chain) [periplasm] + 0.001831 NAD+ [cytosol] + 0.000447 NADP+ [cytosol] + 0.011843 Ammonium [cytosol] + 0.02233 Phosphatidylethanolamine (dihexadecanoyl, n-C16:0) [cytosol] + 0.04148 Phosphatidylethanolamine (dihexadecanoyl, n-C16:0) [periplasm] + 0.02632 Phosphatidylethanolamine (dihexadec-9enoyl, n-C16:1) [cytosol] + 0.04889 Phosphatidylethanolamine (dihexadec-9enoyl, n-C16:1) [periplasm] + 0.1759 L-Phenylalanine [cytosol] + 0.000223 Protoheme [cytosol] + 0.2211 L-Proline [cytosol] + 0.000223 Pyridoxal 5'-phosphate [cytosol] + 0.000223 Riboflavin [cytosol] + 0.2158 L-Serine [cytosol] + 0.000223 Siroheme [cytosol] + 0.003948 Sulfate [cytosol] + 0.000223 5,6,7,8-Tetrahydrofolate [cytosol] + 0.000223 Thiamine diphosphate [cytosol] + 0.2537 L-Threonine [cytosol] + 0.05684 L-Tryptophan [cytosol] + 0.1379 L-Tyrosine [cytosol] + 5.5e-05 Undecaprenyl diphosphate [cytosol] + 0.1441 UTP [cytosol] + 0.4232 L-Valine [cytosol] + 0.003158 Zinc [cytosol] → 59.81 ADP [cytosol] + 59.81 H+ [cytosol] + 59.806 Phosphate [cytosol] + 0.7739 Diphosphate [cytosol]

3. Nucleoside-triphosphatase (ATP), EC 3.6.1.5, 3.6.3.34, 3.6.3.20, 3.6.3.53, 3.6.3.8, 3.6.3.32, 3.6.4.12, 3.6.3.48, 3.6.3.40, 3.6.3.9, 3.6.3.23, 3.6.3.22, 3.6.3.54, 3.6.3.1, 3.6.1.8, 3.6.3.29, 3.6.3.17, 3.6.3.50, 3.6.3.39, 3.6.3.19, 3.6.3.4, 3.6.3.35, 3.6.3.16, 3.6.4.4, 3.6.3.37, 3.6.4.8, 3.6.3.31, 3.6.3.6, 3.6.4.5, 3.6.3.52, 3.6.3.2, 3.6.3.14, 3.6.3.51, 3.6.3.25, 3.6.3.38, 3.6.3.33, 3.6.3.43, 3.6.4.10, 3.6.4.13, 3.6.3.3, 3.6.3.10, 3.6.3.24, 3.6.3.44, 3.6.3.15, 3.6.3.5, 3.6.1.3, 3.6.1.15, 3.6.4.2, 3.6.4.3, 3.6.3.42, 3.6.3.11, 3.6.3.28, 3.6.3.30, 3.6.4.1, 3.6.4.11, 3.6.3.47, 3.6.4.6, 3.6.3.36, 3.6.3.21, 3.6.3.12, 3.6.3.18, 3.6.3.26, 3.6.3.27, 3.6.3.7, 3.6.4.9, 3.6.4.7, 3.6.3.46, 3.6.3.41, 3.6.3.49
   ATP + H2O → ADP + H+ + Phosphate  (cytosol)
   Genes: rsgA or hscC